Members of one enzyme class:

- threonine synthase. O-phospho-L-homoserine + H2O = L-threonine + phosphate
- ethanolamine-phosphate phospho-lyase. phosphoethanolamine + H2O = acetaldehyde + NH4(+) + phosphate
- methylglyoxal synthase. dihydroxyacetone phosphate = methylglyoxal + phosphate
- 3-dehydroquinate synthase. 7-phospho-2-dehydro-3-deoxy-D-arabino-heptonate = 3-dehydroquinate + phosphate
- chorismate synthase. 5-O-(1-carboxyvinyl)-3-phosphoshikimate = chorismate + phosphate
- trichodiene synthase. (2E,6E)-farnesyl diphosphate = trichodiene + diphosphate
- pentalenene synthase. (2E,6E)-farnesyl diphosphate = pentalenene + diphosphate
- casbene synthase. (2E,6E,10E)-geranylgeranyl diphosphate = casbene + diphosphate
- aristolochene synthase. (2E,6E)-farnesyl diphosphate = (+)-aristolochene + diphosphate
- (-)-endo-fenchol synthase. (2E)-geranyl diphosphate + H2O = (1S,2S,4R)-endo-fenchol + diphosphate
- sabinene-hydrate synthase. (2E)-geranyl diphosphate + H2O = sabinene hydrate + diphosphate
- 6-pyruvoyltetrahydropterin synthase. 7,8-dihydroneopterin 3'-triphosphate = 6-pyruvoyl-5,6,7,8-tetrahydropterin + triphosphate + H(+)
- (+)-delta-cadinene synthase. (2E,6E)-farnesyl diphosphate = (1S,8aR)-delta-cadinene + diphosphate
- Transferred entry: 4.2.3.119 ((-)-alpha-pinene synthase) and 4.2.3.120 ((-)-beta-pinene synthase)
- myrcene synthase. (2E)-geranyl diphosphate = beta-myrcene + diphosphate
- (4S)-limonene synthase. (2E)-geranyl diphosphate = (4S)-limonene + diphosphate
- taxadiene synthase. (2E,6E,10E)-geranylgeranyl diphosphate = taxa-4(5),11(12)-diene + diphosphate
- abieta-7,13-diene synthase. (+)-copalyl diphosphate = abieta-7,13-diene + diphosphate
- ent-kaurene synthase. ent-copalyl diphosphate = ent-kaur-16-ene + diphosphate
- (R)-limonene synthase. (2E)-geranyl diphosphate = (4R)-limonene + diphosphate
- vetispiradiene synthase. (2E,6E)-farnesyl diphosphate = (-)-vetispiradiene + diphosphate
- germacradienol synthase. (2E,6E)-farnesyl diphosphate + H2O = (1E,4S,5E,7R)-germacra-1(10),5-dien-11-ol + diphosphate
- germacrene-A synthase. (2E,6E)-farnesyl diphosphate = (+)-(R)-germacrene A + diphosphate
- amorpha-4,11-diene synthase. (2E,6E)-farnesyl diphosphate = (+)-amorpha-4,11-diene + diphosphate
- S-linalool synthase. (2E)-geranyl diphosphate + H2O = (S)-linalool + diphosphate
- R-linalool synthase. (2E)-geranyl diphosphate + H2O = (R)-linalool + diphosphate
- isoprene synthase. dimethylallyl diphosphate = isoprene + diphosphate
- ent-cassa-12,15-diene synthase. ent-copalyl diphosphate = ent-cassa-12,15-diene + diphosphate
- ent-sandaracopimaradiene synthase. ent-copalyl diphosphate = ent-sandaracopimara-8(14),15-diene + diphosphate
- ent-pimara-8(14),15-diene synthase. ent-copalyl diphosphate = ent-pimara-8(14),15-diene + diphosphate
- ent-pimara-9(11),15-diene synthase. ent-copalyl diphosphate = ent-pimara-9(11),15-diene + diphosphate
- levopimaradiene synthase. (+)-copalyl diphosphate = abieta-8(14),12-diene + diphosphate
- stemar-13-ene synthase. 9alpha-copalyl diphosphate = stemar-13-ene + diphosphate
- stemod-13(17)-ene synthase. 9alpha-copalyl diphosphate = stemod-13(17)-ene + diphosphate
- syn-pimara-7,15-diene synthase. 9alpha-copalyl diphosphate = 9beta-pimara-7,15-diene + diphosphate
- terpentetriene synthase. terpentedienyl diphosphate = terpentetriene + diphosphate
- epi-isozizaene synthase. (2E,6E)-farnesyl diphosphate = (+)-epi-isozizaene + diphosphate
- alpha-bisabolene synthase. (2E,6E)-farnesyl diphosphate = (E,R)-alpha-bisabolene + diphosphate
- epi-cedrol synthase. (2E,6E)-farnesyl diphosphate + H2O = epi-cedrol + diphosphate
- (Z)-gamma-bisabolene synthase. (2E,6E)-farnesyl diphosphate = (Z)-gamma-bisabolene + diphosphate
- elisabethatriene synthase. geranylgeranyl diphosphate = elisabethatriene + diphosphate
- aphidicolan-16beta-ol synthase. 9alpha-copalyl diphosphate + H2O = aphidicolan-16beta-ol + diphosphate
- fusicocca-2,10(14)-diene synthase. geranylgeranyl diphosphate = fusicocca-2,10(14)-diene + diphosphate
- isopimara-7,15-diene synthase. (+)-copalyl diphosphate = isopimara-7,15-diene + diphosphate
- phyllocladan-16alpha-ol synthase. (+)-copalyl diphosphate + H2O = phyllocladan-16alpha-ol + diphosphate
- alpha-farnesene synthase. (2E,6E)-farnesyl diphosphate = (3E,6E)-alpha-farnesene + diphosphate
- beta-farnesene synthase. (2E,6E)-farnesyl diphosphate = (E)-beta-farnesene + diphosphate
- (3S,6E)-nerolidol synthase. (2E,6E)-farnesyl diphosphate + H2O = (3S,6E)-nerolidol + diphosphate
- (3R,6E)-nerolidol synthase. (2E,6E)-farnesyl diphosphate + H2O = (3R,6E)-nerolidol + diphosphate
- (+)-alpha-santalene synthase [(2Z,6Z)-farnesyl diphosphate cyclizing]. (2Z,6Z)-farnesyl diphosphate = (+)-alpha-santalene + diphosphate
- beta-phellandrene synthase (neryl-diphosphate-cyclizing). neryl diphosphate = beta-phellandrene + diphosphate
- (4S)-beta-phellandrene synthase (geranyl-diphosphate-cyclizing). (2E)-geranyl diphosphate = (-)-beta-phellandrene + diphosphate
- (+)-endo-beta-bergamotene synthase [(2Z,6Z)-farnesyl diphosphate cyclizing]. (2Z,6Z)-farnesyl diphosphate = (+)-endo-beta-bergamotene + diphosphate
- (-)-endo-alpha-bergamotene synthase [(2Z,6Z)-farnesyl diphosphate cyclizing]. (2Z,6Z)-farnesyl diphosphate = (1S,5S,6S)-alpha-bergamotene + diphosphate
- (S)-beta-bisabolene synthase. (2E,6E)-farnesyl diphosphate = (S)-beta-bisabolene + diphosphate
- gamma-humulene synthase. (2E,6E)-farnesyl diphosphate = gamma-humulene + diphosphate
- (-)-beta-caryophyllene synthase. (2E,6E)-farnesyl diphosphate = (-)-(E)-beta-caryophyllene + diphosphate
- longifolene synthase. (2E,6E)-farnesyl diphosphate = longifolene + diphosphate
- (E)-gamma-bisabolene synthase. (2E,6E)-farnesyl diphosphate = (E)-gamma-bisabolene + diphosphate
- germacrene C synthase. (2E,6E)-farnesyl diphosphate = germacrene C + diphosphate
- 5-epiaristolochene synthase. (2E,6E)-farnesyl diphosphate = (+)-5-epi-aristolochene + diphosphate
- (-)-gamma-cadinene synthase [(2Z,6E)-farnesyl diphosphate cyclizing]. (2Z,6E)-farnesyl diphosphate = (-)-gamma-cadinene + diphosphate
- (+)-cubenene synthase. (2E,6E)-farnesyl diphosphate = (+)-cubenene + diphosphate
- (+)-epicubenol synthase. (2E,6E)-farnesyl diphosphate + H2O = (+)-epicubenol + diphosphate
- zingiberene synthase. (2E,6E)-farnesyl diphosphate = alpha-zingiberene + diphosphate
- beta-selinene cyclase. (2E,6E)-farnesyl diphosphate = (+)-beta-selinene + diphosphate
- cis-muuroladiene synthase. (1) (2E,6E)-farnesyl diphosphate = cis-muurola-3,5-diene + diphosphate. (2) (2E,6E)-farnesyl diphosphate = cis-muurola-4(14),5-diene + diphosphate
- beta-eudesmol synthase. (2E,6E)-farnesyl diphosphate + H2O = beta-eudesmol + diphosphate
- (+)-alpha-barbatene synthase. (2E,6E)-farnesyl diphosphate = (+)-alpha-barbatene + diphosphate
- patchoulol synthase. (2E,6E)-farnesyl diphosphate + H2O = patchoulol + diphosphate
- (E,E)-germacrene B synthase. (2E,6E)-farnesyl diphosphate = (1E,4E)-germacrene B + diphosphate
- alpha-gurjunene synthase. (2E,6E)-farnesyl diphosphate = (-)-alpha-gurjunene + diphosphate
- valencene synthase. (2E,6E)-farnesyl diphosphate = (+)-valencene + diphosphate
- presilphiperfolanol synthase. (2E,6E)-farnesyl diphosphate + H2O = presilphiperfolan-8beta-ol + diphosphate
- (-)-germacrene D synthase. (2E,6E)-farnesyl diphosphate = (-)-germacrene D + diphosphate
- (+)-delta-selinene synthase. (2E,6E)-farnesyl diphosphate = (+)-delta-selinene + diphosphate
- (+)-germacrene D synthase. (2E,6E)-farnesyl diphosphate = (+)-germacrene D + diphosphate
- beta-chamigrene synthase. (2E,6E)-farnesyl diphosphate = (+)-beta-chamigrene + diphosphate
- thujopsene synthase. (2E,6E)-farnesyl diphosphate = (+)-thujopsene + diphosphate
- alpha-longipinene synthase. (2E,6E)-farnesyl diphosphate = alpha-longipinene + diphosphate
- exo-alpha-bergamotene synthase. (2E,6E)-farnesyl diphosphate = (1S,5S,6R)-alpha-bergamotene + diphosphate
- alpha-santalene synthase. (2E,6E)-farnesyl diphosphate = (+)-alpha-santalene + diphosphate
- beta-santalene synthase. (2E,6E)-farnesyl diphosphate = (-)-beta-santalene + diphosphate
- 10-epi-gamma-eudesmol synthase. (2E,6E)-farnesyl diphosphate + H2O = 10-epi-gamma-eudesmol + diphosphate
- alpha-eudesmol synthase. (2E,6E)-farnesyl diphosphate + H2O = alpha-eudesmol + diphosphate
- 7-epi-alpha-selinene synthase. (2E,6E)-farnesyl diphosphate = (-)-7-epi-alpha-selinene + diphosphate
- alpha-guaiene synthase. (2E,6E)-farnesyl diphosphate = alpha-guaiene + diphosphate
- viridiflorene synthase. (2E,6E)-farnesyl diphosphate = viridiflorene + diphosphate
- (+)-beta-caryophyllene synthase. (2E,6E)-farnesyl diphosphate = (+)-(E)-beta-caryophyllene + diphosphate
- 5-epi-alpha-selinene synthase. (2E,6E)-farnesyl diphosphate = 5-epi-alpha-selinene + diphosphate
- cubebol synthase. (2E,6E)-farnesyl diphosphate + H2O = cubebol + diphosphate
- (+)-gamma-cadinene synthase. (2E,6E)-farnesyl diphosphate = (+)-gamma-cadinene + diphosphate
- delta-guaiene synthase. (2E,6E)-farnesyl diphosphate = delta-guaiene + diphosphate
- gamma-curcumene synthase. (2E,6E)-farnesyl diphosphate = gamma-curcumene + diphosphate
- (-)-alpha-cuprenene synthase. (2E,6E)-farnesyl diphosphate = (-)-alpha-cuprenene + diphosphate
- avermitilol synthase. (2E,6E)-farnesyl diphosphate + H2O = avermitilol + diphosphate
- (-)-delta-cadinene synthase. (2E,6E)-farnesyl diphosphate = (-)-delta-cadinene + diphosphate
- (+)-T-muurolol synthase. (2E,6E)-farnesyl diphosphate + H2O = (+)-T-muurolol + diphosphate
- labdatriene synthase. 9alpha-copalyl diphosphate = (12E)-9alpha-labda-8(17),12,14-triene + diphosphate
- bicyclogermacrene synthase. (2E,6E)-farnesyl diphosphate = bicyclogermacrene + diphosphate
- 7-epi-sesquithujene synthase. (2E,6E)-farnesyl diphosphate = 7-epi-sesquithujene + diphosphate
- sesquithujene synthase. (2E,6E)-farnesyl diphosphate = sesquithujene + diphosphate
- ent-isokaurene synthase. ent-copalyl diphosphate = ent-isokaurene + diphosphate
- alpha-humulene synthase. (2E,6E)-farnesyl diphosphate = alpha-humulene + diphosphate
- tricyclene synthase. (2E)-geranyl diphosphate = tricyclene + diphosphate
- (E)-beta-ocimene synthase. (2E)-geranyl diphosphate = (E)-beta-ocimene + diphosphate
- (+)-car-3-ene synthase. (2E)-geranyl diphosphate = (+)-car-3-ene + diphosphate
- 1,8-cineole synthase. (2E)-geranyl diphosphate + H2O = 1,8-cineole + diphosphate
- (-)-sabinene synthase. (2E)-geranyl diphosphate = (1S,5S)-sabinene + diphosphate
- (+)-sabinene synthase. (2E)-geranyl diphosphate = (1R,5R)-sabinene + diphosphate
- (-)-alpha-terpineol synthase. (2E)-geranyl diphosphate + H2O = (S)-alpha-terpineol + diphosphate
- (+)-alpha-terpineol synthase. (2E)-geranyl diphosphate + H2O = (R)-alpha-terpineol + diphosphate
- terpinolene synthase. (2E)-geranyl diphosphate = terpinolene + diphosphate
- gamma-terpinene synthase. (2E)-geranyl diphosphate = gamma-terpinene + diphosphate
- alpha-terpinene synthase. (2E)-geranyl diphosphate = alpha-terpinene + diphosphate
- (+)-camphene synthase. (2E)-geranyl diphosphate = (1R,4S)-camphene + diphosphate
- (-)-camphene synthase. (2E)-geranyl diphosphate = (1S,4R)-camphene + diphosphate
- 2-methylisoborneol synthase. (E)-2-methylgeranyl diphosphate + H2O = 2-methylisoborneol + diphosphate
- (-)-alpha-pinene synthase. (2E)-geranyl diphosphate = (1S,5S)-alpha-pinene + diphosphate
- (-)-beta-pinene synthase. (2E)-geranyl diphosphate = (1S,5S)-beta-pinene + diphosphate
- (+)-alpha-pinene synthase. (2E)-geranyl diphosphate = (1R,5R)-alpha-pinene + diphosphate
- (+)-beta-pinene synthase. (2E)-geranyl diphosphate = (1R,5R)-beta-pinene + diphosphate
- beta-sesquiphellandrene synthase. (2E,6E)-farnesyl diphosphate = beta-sesquiphellandrene + diphosphate
- 2-deoxy-scyllo-inosose synthase. D-glucose 6-phosphate = 2-deoxy-L-scyllo-inosose + phosphate
- alpha-muurolene synthase. (2E,6E)-farnesyl diphosphate = alpha-muurolene + diphosphate
- gamma-muurolene synthase. (2E,6E)-farnesyl diphosphate = gamma-muurolene + diphosphate
- beta-copaene synthase. (2E,6E)-farnesyl diphosphate = beta-copaene + diphosphate
- beta-cubebene synthase. (2E,6E)-farnesyl diphosphate = beta-cubebene + diphosphate
- (+)-sativene synthase. (2E,6E)-farnesyl diphosphate = (+)-sativene + diphosphate
- tetraprenyl-beta-curcumene synthase. all-trans-heptaprenyl diphosphate = (R)-tetraprenyl-beta-curcumene + diphosphate
- miltiradiene synthase. (+)-copalyl diphosphate = miltiradiene + diphosphate
- neoabietadiene synthase. (+)-copalyl diphosphate = neoabietadiene + diphosphate
- alpha-copaene synthase. (2E,6E)-farnesyl diphosphate = alpha-copaene + diphosphate
- 5-phosphooxy-L-lysine phospho-lyase. (5R)-5-phosphooxy-L-lysine + H2O = (S)-2-amino-6-oxohexanoate + NH4(+) + phosphate
- Delta(6)-protoilludene synthase. (2E,6E)-farnesyl diphosphate = Delta(6)-protoilludene + diphosphate
- alpha-isocomene synthase. (2E,6E)-farnesyl diphosphate = (-)-alpha-isocomene + diphosphate
- (E)-2-epi-beta-caryophyllene synthase. (2E,6E)-farnesyl diphosphate = (E)-2-epi-beta-caryophyllene + diphosphate
- (+)-epi-alpha-bisabolol synthase. (2E,6E)-farnesyl diphosphate + H2O = (+)-epi-alpha-bisabolol + diphosphate
- valerena-4,7(11)-diene synthase. (2E,6E)-farnesyl diphosphate = valerena-4,7(11)-diene + diphosphate
- cis-abienol synthase. 8-hydroxycopalyl diphosphate = cis-abienol + diphosphate
- sclareol synthase. 8-hydroxycopalyl diphosphate + H2O = sclareol + diphosphate
- 7-epizingiberene synthase [(2Z,6Z)-farnesyl diphosphate cyclizing]. (2E,6E)-farnesyl diphosphate = 7-epizingiberene + diphosphate
- kunzeaol synthase. (2E,6E)-farnesyl diphosphate + H2O = kunzeaol + diphosphate
- geranyllinalool synthase. (2E,6E,10E)-geranylgeranyl diphosphate + H2O = (6E,10E)-geranyllinalool + diphosphate
- ophiobolin F synthase. (2E,6E,10E,14E)-geranylfarnesyl diphosphate + H2O = ophiobolin F + diphosphate
- cyclooctat-9-en-7-ol synthase. geranylgeranyl diphosphate + H2O = cyclooctat-9-en-7-ol + diphosphate
- pimaradiene synthase. (+)-copalyl diphosphate = (-)-pimara-8(14),15-diene + diphosphate
- cembrene C synthase. (2E,6E,10E)-geranylgeranyl diphosphate = cembrene C + diphosphate
- nephthenol synthase. (2E,6E,10E)-geranylgeranyl diphosphate + H2O = (R)-nephthenol + diphosphate
- cembrene A synthase. (2E,6E,10E)-geranylgeranyl diphosphate = (R)-cembrene A + diphosphate
- pentamethylcyclopentadecatrienol synthase. (2E,6E,10E)-geranylgeranyl diphosphate + H2O = (1S,4E,8E,12E)-2,2,5,9,13-pentamethylcyclopentadeca-4,8,12-trien-1-ol + diphosphate
- 2-epi-5-epi-valiolone synthase. D-sedoheptulose 7-phosphate = 2-epi-5-epi-valiolone + phosphate
- (5-formylfuran-3-yl)methyl phosphate synthase. 2 D-glyceraldehyde 3-phosphate = 4-(hydroxymethyl)-2-furancarboxaldehyde phosphate + phosphate + 2 H2O
- demethyl-4-deoxygadusol synthase. D-sedoheptulose 7-phosphate = (R)-demethyl-4-deoxygadusol + phosphate + H2O + H(+)
- 2-epi-valiolone synthase. D-sedoheptulose 7-phosphate = 2-epi-valiolone + phosphate
- hydroxysqualene synthase. presqualene diphosphate + H2O = hydroxysqualene + diphosphate
- (+)-isoafricanol synthase. (2E,6E)-farnesyl diphosphate + H2O = (+)-isoafricanol + diphosphate
- (-)-spiroviolene synthase. (2E,6E,10E)-geranylgeranyl diphosphate = (-)-spiroviolene + diphosphate
- tsukubadiene synthase. (2E,6E,10E)-geranylgeranyl diphosphate = tsukubadiene + diphosphate
- (2S,3R,6S,9S)-(-)-protoillud-7-ene synthase. (2E,6E)-farnesyl diphosphate = (2S,3R,6S,9S)-(-)-protoillud-7-ene + diphosphate
- (3S)-(+)-asterisca-2(9),6-diene synthase. (2E,6E)-farnesyl diphosphate = (3S)-(+)-asterisca-2(9),6-diene + diphosphate
- (-)-alpha-amorphene synthase. (2E,6E)-farnesyl diphosphate = (-)-alpha-amorphene + diphosphate
- (+)-corvol ether B synthase. (2E,6E)-farnesyl diphosphate + H2O = (+)-corvol ether B + diphosphate
- (+)-eremophilene synthase. (2E,6E)-farnesyl diphosphate = (+)-eremophilene + diphosphate
- (1R,4R,5S)-(-)-guaia-6,10(14)-diene synthase. (2E,6E)-farnesyl diphosphate = (1R,4R,5S)-(-)-guaia-6,10(14)-diene + diphosphate
- (+)-(1(10)E,4E,6S,7R)-germacradien-6-ol synthase. (2E,6E)-farnesyl diphosphate + H2O = (+)-(1(10)E,4E,6S,7R)-germacradien-6-ol + diphosphate
- dolabella-3,7-dien-18-ol synthase. (2E,6E,10E)-geranylgeranyl diphosphate + H2O = (3E,7E)-dolabella-3,7-dien-18-ol + diphosphate
- dolathalia-3,7,11-triene synthase. (2E,6E,10E)-geranylgeranyl diphosphate = (3E,7E)-dolathalia-3,7,11-triene + diphosphate
- 7-epi-alpha-eudesmol synthase. (2E,6E)-farnesyl diphosphate + H2O = 7-epi-alpha-eudesmol + diphosphate
- 4-epi-cubebol synthase. (2E,6E)-farnesyl diphosphate + H2O = 4-epi-cubebol + diphosphate
- (+)-corvol ether A synthase. (2E,6E)-farnesyl diphosphate + H2O = (+)-corvol ether A + diphosphate
- 10-epi-juneol synthase. (2E,6E)-farnesyl diphosphate + H2O = 10-epi-juneol + diphosphate
- tau-cadinol synthase. (2E,6E)-farnesyl diphosphate + H2O = tau-cadinol + diphosphate
- (2E,6E)-hedycaryol synthase. (2E,6E)-farnesyl diphosphate + H2O = (2E,6E)-hedycaryol + diphosphate
- 10-epi-cubebol synthase. (2E,6E)-farnesyl diphosphate + H2O = 10-epi-cubebol + diphosphate
- sesterfisherol synthase. (2E,6E,10E,14E)-geranylfarnesyl diphosphate + H2O = sesterfisherol + diphosphate
- beta-thujene synthase. (2E)-geranyl diphosphate = beta-thujene + diphosphate
- stellata-2,6,19-triene synthase. (2E,6E,10E,14E)-geranylfarnesyl diphosphate = stellata-2,6,19-triene + diphosphate
- guaia-4,6-diene synthase. (2E,6E)-farnesyl diphosphate = guaia-4,6-diene + diphosphate
- pseudolaratriene synthase. (2E,6E,10E)-geranylgeranyl diphosphate = pseudolaratriene + diphosphate
- selina-4(15),7(11)-diene synthase. (2E,6E)-farnesyl diphosphate = selina-4(15),7(11)-diene + diphosphate
- pristinol synthase. (2E,6E)-farnesyl diphosphate + H2O = (+)-(2S,3R,9R)-pristinol + diphosphate
- nezukol synthase. (+)-copalyl diphosphate + H2O = nezukol + diphosphate
- 5-hydroxy-alpha-gurjunene synthase. (2E,6E)-farnesyl diphosphate + H2O = 5-hydroxy-alpha-gurjunene + diphosphate
- ent-atiserene synthase. ent-copalyl diphosphate = ent-atiserene + diphosphate
- ent-13-epi-manoyl oxide synthase. ent-8alpha-hydroxylabd-13-en-15-yl diphosphate = ent-13-epi-manoyl oxide + diphosphate
- (2Z,6E)-hedycaryol synthase. (2E,6E)-farnesyl diphosphate + H2O = (2Z,6E)-hedycaryol + diphosphate
- beta-geranylfarnesene synthase. (1) (2E,6E,10E,14E)-geranylfarnesyl diphosphate = beta-geranylfarnesene + diphosphate. (2) all-trans-hexaprenyl diphosphate = beta-hexaprene + diphosphate. (3) all-trans-heptaprenyl diphosphate = beta-heptaprene + diphosphate
- 9,13-epoxylabda-14-ene synthase. peregrinol diphosphate = (13R)-9,13-epoxylabd-14-ene + diphosphate
- manoyl oxide synthase. 8-hydroxycopalyl diphosphate = (13R)-manoyl oxide + diphosphate
- cycloaraneosene synthase. (2E,6E,10E)-geranylgeranyl diphosphate = cycloaraneosene + diphosphate
- labda-7,13(16),14-triene synthase. (13E)-labda-7,13-dien-15-yl diphosphate = labda-7,13(16),14-triene + diphosphate
- (12E)-labda-8(17),12,14-triene synthase. (+)-copalyl diphosphate = (12E)-labda-8(17),12,14-triene + diphosphate
- (-)-drimenol synthase. (2E,6E)-farnesyl diphosphate + H2O = (5S,9S,10S)-drim-7-en-11-ol + diphosphate
- rhizathalene A synthase. (2E,6E,10E)-geranylgeranyl diphosphate = rhizathalene A + diphosphate
- dolabradiene synthase. ent-copalyl diphosphate = dolabradiene + diphosphate
- eudesmane-5,11-diol synthase. (2E,6E)-farnesyl diphosphate + 2 H2O = 7-epi-ent-eudesmane-5,11-diol + diphosphate
- alpha-selinene synthase. (2E,6E)-farnesyl diphosphate = alpha-selinene + diphosphate
- (-)-5-epieremophilene synthase. (2E,6E)-farnesyl diphosphate = (-)-5-epi-eremophilene + diphosphate
- beta-pinacene synthase. (2E,6E,10E)-geranylgeranyl diphosphate = beta-pinacene + diphosphate
- hydropyrene synthase. (2E,6E,10E)-geranylgeranyl diphosphate = hydropyrene + diphosphate
- hydropyrenol synthase. (2E,6E,10E)-geranylgeranyl diphosphate + H2O = hydropyrenol + diphosphate
- isoelisabethatriene synthase. (2E,6E,10E)-geranylgeranyl diphosphate = isoelisabethatriene + diphosphate
- valerianol synthase. (2E,6E)-farnesyl diphosphate + H2O = valerianol + diphosphate
- sodorifen synthase. pre-sodorifen diphosphate = sodorifen + diphosphate
- (-)-cyatha-3,12-diene synthase. (2E,6E,10E)-geranylgeranyl diphosphate = (-)-cyatha-3,12-diene + diphosphate
- neoverrucosan-5beta-ol synthase. (2E,6E,10E)-geranylgeranyl diphosphate + H2O = neoverrucosan-5beta-ol + diphosphate
- verrucosan-2beta-ol synthase. (2E,6E,10E)-geranylgeranyl diphosphate + H2O = verrucosan-2beta-ol + diphosphate
- (R)-axinyssene synthase. (2E,6E,10E)-geranylgeranyl diphosphate = (R)-axinyssene + diphosphate
- lydicene synthase. (2E,6E,10E)-geranylgeranyl diphosphate = lydicene + diphosphate
- (+)-exo-beta-bergamotene synthase. (2E,6E)-farnesyl diphosphate = (+)-exo-beta-bergamotene + diphosphate
- (+)-delta-cadinol synthase. (2E,6E)-farnesyl diphosphate + H2O = (+)-delta-cadinol + diphosphate
- colleterpenol synthase. all-trans-hexaprenyl diphosphate + H2O = colleterpenol + diphosphate
- dolasta-1(15),8-diene synthase. (2E,6E,10E)-geranylgeranyl diphosphate = (5R,12R,14S)-dolasta-1(15),8-diene + diphosphate
- delta-araneosene synthase. (2E,6E,10E)-geranylgeranyl diphosphate = delta-araneosene + diphosphate
- somaliensene A synthase. (2E,6E,10E,14E)-geranylfarnesyl diphosphate = somaliensene A + diphosphate
- somaliensene B synthase. (2E,6E,10E,14E)-geranylfarnesyl diphosphate = (-)-somaliensene B + diphosphate
- variediene synthase. (2E,6E,10E)-geranylgeranyl diphosphate = variediene + diphosphate
- (2E)-alpha-cericerene synthase. (2E,6E,10E,14E)-geranylfarnesyl diphosphate = (R,2E)-alpha-cericerene + diphosphate
- talaropentaene synthase. all-trans-hexaprenyl diphosphate = talaropentaene + diphosphate
- macrophomene synthase. all-trans-hexaprenyl diphosphate = macrophomene + diphosphate
- phomopsene synthase. (2E,6E,10E)-geranylgeranyl diphosphate = phomopsene + diphosphate
- bonnadiene synthase. (2E,6E,10E)-geranylgeranyl diphosphate = bonnadiene + diphosphate
- allokutznerene synthase. (2E,6E,10E)-geranylgeranyl diphosphate = allokutznerene + diphosphate
- cattleyene synthase. (2E,6E,10E)-geranylgeranyl diphosphate = cattleyene + diphosphate
- (+)-2-epi-prezizaene synthase. (2Z,6E)-farnesyl diphosphate = (+)-2-epi-prezizaene + diphosphate
- (-)-alpha-cedrene synthase. (2Z,6E)-farnesyl diphosphate = (-)-alpha-cedrene + diphosphate
- (Z)-beta-ocimene synthase. (2E)-geranyl diphosphate = (Z)-beta-ocimene + diphosphate
- ent-beyerene synthase. ent-copalyl diphosphate = ent-beyerene + diphosphate
- 2-deoxy-4-epi-scyllo-inosose synthase. D-mannose 6-phosphate = 2-deoxy-4-epi-scyllo-inosose + phosphate
- Transferred entry: 4.2.3.38 (alpha-bisabolene synthase)
- Transferred entry: 4.2.3.76 ((+)-delta-selinene synthase)
- Transferred entry: 4.2.3.56 (gamma-humulene synthase)
- Transferred entry: 4.2.3.117 ((-)-camphene synthase)
- Transferred entry: 4.2.3.52 ((4S)-beta-phellandrene synthase (geranyl-diphosphate-cyclizing))
- Transferred entry: 4.2.3.113 (terpinolene synthase)
- Transferred entry: 4.2.3.119 ((-)-alpha-pinene synthase)
- Transferred entry: 4.2.3.103 (ent-isokaurene synthase)
- Transferred entry: 4.2.3.44 (isopimara-7,15-diene synthase)
- Transferred entry: 4.2.3.62 ((-)-gamma-cadinene synthase [(2Z,6E)-farnesyl diphosphate cyclizing])
- Transferred entry: 4.2.3.198 (alpha-selinene synthase)
- Transferred entry: 4.2.3.65 (zingiberene synthase)
- Transferred entry: 4.2.3.75 ((-)-germacrene D synthase)
- Transferred entry: 4.2.3.118 (2-methylisoborneol synthase)

These make up enzyme class EC 4.2.3.-: Lyases > Carbon-oxygen lyases > Acting on phosphates.
